NR2F6: pathway-derived functional interactions
Reactome functional interaction network. Organism: Homo sapiens.

- NR2F6 is acted on by [expression control] ESR1, RXRA.
- NR2F6 is functionally linked, without direction, to [same complex, shared input] MED1, NCOR1, NCOR2.